# GRIPAP1
Type: protein
Organism: Homo sapiens
Identifier: Q4V328
Protein name: GRIP1-associated protein 1

Curated causal relations that act on it:
- GRIP1 (Glutamate receptor-interacting protein 1) up-regulates the activity of GRIPAP1 by binding.
  Evidence (PMID 10896157; Rattus norvegicus, brain): We have identified several GRIP-associated proteins (GRASPs) that bind to distinct PDZ domains within GRIP. GRASP-1 is a neuronal rasGEF associated with GRIP and AMPA receptors in vivo. GRIP1 has seven PDZ domains, which mediate protein–protein interactions, allowing the recruitment of GRASP-1 to a large signal-transducing complex
- CASP3 (Caspase-3) up-regulates the activity of GRIPAP1 by cleavage.
  Evidence (PMID 17761173; Homo sapiens): These results suggest that the region of GRASP‐1 downstream of the Caspase‐3‐cleavage site is capable of activating the JNK signaling pathway by enhancing the phosphorylation of JNK. these results suggest that full length GRASP‐1 does not enhance JNK pathway activity, possibly due to the inhibitory effect of the N‐terminal fragment on the C‐terminal fragment. In contrast, Caspase‐3 cleavage of GRASP‐1 releases the C‐terminal fragment, which in turn activates JNK signaling by serving as a scaffold protein.